AGL: innate immunity interactions
Curated in InnateDB. Organism: Homo sapiens.

EGR1 interacts with AGL (physical association; AGL dna). chromatin immunoprecipitation assay, monocyte, peripheral blood, PMID 19374776